# GLTP, glycolipid transfer protein (Macaca mulatta)

Lipid-related gene in the LIPID MAPS Proteome Database (LMP014158). Gene ID 701777. UniProt H9H4B1.

Map Location: chromosome:11
GO function: glycolipid binding (IEA); glycolipid transporter activity (IEA)
GO component: cytoplasm (IEA); extracellular vesicular exosome (IEA)
Domains: Glycolipid transfer protein domain